formyltetrahydrosarcinapterin (cpd15878) in ModelSEED biochemistry

formula C36H48N7O20P, charge -4, mass 929.0

BiGG formh4spt

Formed in:
- H+ + formylmethanofuran b + tetrahydrosarcinapterin <=> formyltetrahydrosarcinapterin + methanofuran b (rxn10522)
Consumed in:
- H+ + formyltetrahydrosarcinapterin <=> H2O + methenyl-tetrahydrosarcinapterin (rxn10575)